Hippo pathway
Molecular Signaling in Tumorigenesis of Gastric Cancer. Fatemeh Molaei, et al. Iran Biomed J. 2018 Jul;22(4):217-230. PMC5949124, F2

Hippo pathway. (a) During signaling pathway; the upstream components (MST1/1, LATS1/2) phosphorylate the downstream components and result in inactivation of pathway. (b) During GC; the expression of MST1/2 and LATS1/2 decreased and failed to phosphorylate YAP/TAZ. YAP/TAZ translocates to the nucleus and binds to the TEAD, resulting in transcription of target genes.

Automatic matches of the figure's words to Homo sapiens gene names (unchecked): MST1, STK4, STK3, YAP1, TAFAZZIN, WWTR1, TEAD1, TEAD2, TEAD3, TEAD4
